Apraglutide
KEGG drug group DG03309

## Members
D12903  Apraglutide (INN)
D12904  Apraglutide sodium (JAN)
